A KEGG ortholog group

Reactions catalysed
* ATP + Deoxyadenosine <=> ADP + dAMP (R02089)

Pathways
* Purine metabolism (map00230)
* Metabolic pathways (map01100)
* Nucleotide metabolism (map01232)

Functional classification
* Enzymes > 2. Transferases > 2.7  Transferring phosphorus-containing groups > 2.7.1  Phosphotransferases with an alcohol group as acceptor > 2.7.1.76  2'-deoxyadenosine kinase

The ortholog described above: deoxyadenosine kinase
KEGG ortholog K10353
Symbol: dak
EC: 2.7.1.76

Cross-references
* GO: 0004136

References
* Ma GT et al. Cloning and expression of the heterodimeric deoxyguanosine kinase/deoxyadenosine kinase of Lactobacillus acidophilus R-26. J Biol Chem 270:6595-601 (1995) PMID:7896798
